RHEA:88107: (E)-hex-2-enal + NAD(+) + H2O = (E)-hex-2-enoate + NADH + 2 H(+)

Left side:
- (E)-hex-2-enal [(2E)-hexenal]: CHEBI:28913; formula C6H10O, charge 0; SMILES CCC/C=C/C=O
- NAD(+) [NAD(1−)]: CHEBI:57540; formula C21H26N7O14P2, charge -1; SMILES NC(=O)c1ccc[n+]([C@@H]2O[C@H](COP(=O)([O-])OP(=O)([O-])OC[C@H]3O[C@@H](n4cnc5c(N)ncnc54)[C@H](O)[C@@H]3O)[C@@H](O)[C@H]2O)c1
- H2O [water]: CHEBI:15377; formula H2O, charge 0; SMILES O
Right side:
- (E)-hex-2-enoate [(2E)-hexenoate]: CHEBI:87722; formula C6H9O2, charge -1
- NADH [NADH(2−)]: CHEBI:57945; formula C21H27N7O14P2, charge -2; SMILES NC(=O)C1=CN([C@@H]2O[C@H](COP(=O)([O-])OP(=O)([O-])OC[C@H]3O[C@@H](n4cnc5c(N)ncnc54)[C@H](O)[C@@H]3O)[C@@H](O)[C@H]2O)C=CC1
- 2 x H(+) [hydron]: CHEBI:15378; formula H, charge 1; SMILES [H+]
Status: approved, chemically balanced.
Specific form of: a medium-chain fatty aldehyde + NAD(+) + H2O = a medium-chain fatty acid + NADH + 2 H(+) (RHEA:69763)

Enzymes curated in Swiss-Prot (5 proteins, 5 organisms):
- Homo sapiens (Human): ALDH3A1, Aldehyde dehydrogenase 3A1 (P30838; physiological direction left-to-right; experimental; PMID:36966166)
- Bos taurus (Bovine): ALDH3A1, Aldehyde dehydrogenase 3A1 (P30907; physiological direction left-to-right; by similarity)
- Canis lupus familiaris (Dog) (Canis familiaris): ALDH3A1, Aldehyde dehydrogenase 3A1 (A3RF36; physiological direction left-to-right; by similarity)
- Mus musculus (Mouse): Aldh3a1, Aldehyde dehydrogenase 3A1 (P47739; physiological direction left-to-right; by similarity)
- Rattus norvegicus (Rat): Aldh3a1, Aldehyde dehydrogenase 3A1 (P11883; physiological direction left-to-right; by similarity)

Literature: PMID:36966166
